# The AsmA (AsmA) Family (TC 9.B.121)

Transporter Classification Database family. Class 9: Incompletely Characterized Transport Systems; subclass 9.B: Putative transport proteins.

AsmA mutations were isolated as extragenic suppressors of an OmpF assembly mutant, OmpF315 in E. coli (Deng and Misra, 1996). This suppressor locus encoded a protein that was present in low levels and could only be visualized by Western blotting in cells where AsmA was overproduced. AsmA localized with the inner membrane, but the mutant OmpF assembly step influenced by AsmA occurred in the outer membrane. AsmA null mutations reduced lipopolysaccharide (LPS) levels, thereby lowering the ratios of glycerolphospholipids to LPS and envelope proteins to LPS in the outer membrane. Despite these quantitative alterations, no apparent structural changes in LPS or major phospholipids were noted. Reduced LPS levels in asmA mutants indicated a possible role of AsmA in LPS biogenesis (Deng and Misra, 1996).

Bacterial AsmA-like proteins appear to bridge the gap in intermembrane phospholipid transport (Kumar and Ruiz 2023). In eukaryotic cells, nonvesicular lipid transport between organelles is mediated by lipid-transfer proteins. A class of these lipid transporters has been described to facilitate the bulk of inter-organelle lipid transport at contact sites by forming bridge-like structures with a hydrophobic groove through which lipids travel. Because their predicted structures are composed of repeating β-groove (RBG) domains, they have been named the RBG protein superfamily. Early studies on RBG proteins VPS13 and ATG2 recognized the resemblance of their predicted structures to that of the bacterial Lpt system, which transports newly synthesized lipopolysaccharides (LPS) between the inner and the outer membranes (IMs and OMs) of Gram-negative bacteria. In these didermic bacteria, the IMs and OMs are separated by an aqueous periplasmic compartment that is traversed by a bridge-like structure built with β-jelly roll domains from several Lpt proteins that provides a hydrophobic groove for LPS molecules to travel across the periplasm. Despite structural and functional similarities between RBG proteins and the Lpt system, the bacterial AsmA-like protein family has recently emerged as the likely ancestor of RBG proteins and long sought-after transporters that facilitate the transfer of phospholipids from the IM to the OM. Kumar and Ruiz 2023 reviewed the structures and functions of bacterial AsmA-like proteins, mainly focusing on studies that have led to the proposal that AsmA-like proteins mediate the bulk of phospholipid transfer between the IMs and OMs.

Gram-negative bacteria display either a flat or an irregular outer membrane. The periodontal pathogen Aggregatibacter (Actinobacillus) actinomycetemcomitans has an irregular outer membrane. Gallant et al. 2008 have identified a gene that is associated with the biogenesis of this morphology. The gene is part of a three-gene operon and codes for a 141-kDa protein designated morphogenesis protein C (MorC), which is conserved in several gram-negative bacteria including Haemophilus influenzae and Pasteurella multocida. Insertional inactivation of this gene resulted in the conversion of an irregularly shaped membrane to a flat membrane. Associated with this morphological change were the autoaggregation of the bacteria during planktonic growth and a concomitant increase in the surface hydrophobicity of the bacterium. The absence of MorC also resulted in the loss of the secretion of leukotoxin but not of ltxA transcription. MorC apparently is critical for membrane morphology and leukotoxin secretion in A. actinomycetemcomitans (Gallant et al. 2008).